Target: TOMM34
Organism: Homo sapiens
Identifier: Q15785
Protein name: Mitochondrial import receptor subunit TOM34

Regulation collected from pathway and interaction resources:
1. PRKAA1 (5'-AMP-activated protein kinase catalytic subunit alpha-1) acts on TOMM34 [HPRD, PhosphoPoint; PMID 11913976]
2. NRF1 (Nuclear respiratory factor 1) induces transcription of TOMM34 [ExTRI, TRRUST, DoRothEA confidence D; PMID 18364745, 24250222]
3. AR (Androgen receptor) regulates transcription of TOMM34 [HTRIdb; PMID 20610535]
4. FOXP3 (Forkhead box protein P3) regulates transcription of TOMM34 [HTRIdb; PMID 20554955]
5. Binding partners, no direction known: ATP6V1D [HPRD, Lit-BM-17; PMID 11913976]; HSP90AA1 [HINT, HPRD, SPIKE; PMID 21360678, 9660753, 16189514]; VCP [HPRD, Lit-BM-17; PMID 11913976]

Intercellular roles and location: intracellular